Relations of Homo sapiens WT1 in PhosphoSitePlus, through Pathway Commons

WT1 has its phosphorylation controlled by AKT1 [PMID 27251275, 29040381, 33184107]; GSK3B [PMID 27251275, 29040381, 33184107]; PRKACA [PMID 9366517].